Organism: Homo sapiens

Complexes listed under this subunit:
EBV gH:gL:gp42: BZLF2, gL, gH [SIGNOR]

Subunit: P03231